Anhalonine
KEGG compound C16705
Also called: O-Methylanhalonidine

## Properties
  Formula: C13H19NO3
  Exact mass: 237.1365
  Mol weight: 237.29

## Reactions
  Anhalonidine + S-Adenosyl-L-methionine <=> Anhalonine + S-Adenosyl-L-homocysteine (R08446, EC 2.1.1.-)

## Pathways
  Isoquinoline alkaloid biosynthesis (map00950)
  Biosynthesis of alkaloids derived from shikimate pathway (map01063)

## Cross-references
  PubChem: 96023229
  ChEBI: 80670
  J-GLOBAL: J265.029K
